PGAM
Organism: Homo sapiens
Source: Phosphatome, subfamily

Members (4):
- BPGM, PGAM1, PGAM2, PGAM4